ZNF383 (zinc finger protein 383)
Homo sapiens, TRRUST v2

Content: regulatory links found by sentence-based text mining and checked by hand

Repressed targets (1):
- JUN (Jun proto-oncogene, AP-1 transcription factor subunit): PMID 15964543
